ROS regulates neutrophil activity to regulate inflammatory processes
Bioscaffold materials resist infection and promote bone defect repair by regulating neutrophil function. Jingyu Zhou, et al. Front Bioeng Biotechnol. 2025;13(NA). PMC12571867, F3

ROS regulates neutrophil activity to regulate inflammatory processes. (A) ROS mainly include Peroxide, hydrogen peroxide, Hydroxyl radical, and Superoxide, and these ROS can be produced mainly by ionizing radiation, endoplasmic reticulum stress, NOX, and mitochondria. (B) When the pathogen is phagocytosed by neutrophils, phagosomes are formed, and then phagosomes fuse with intracellular lysosomes to form phagolysosomes. In phagolysosomes, ROS produced by NOX2 is converted into H2O2, and under the action of MPO, it is converted into HOCl with strong antibacterial ability with Cl−. (C) ROS plays an important role in inducing apoptosis. ROS can activate the MAPK pathway or promote the release of cytochrome c from mitochondria, and then activate Caspase-9 and Caspase-3 and induce apoptosis. ROS is able to activate the PERK-eIF2α-ATF4 signaling pathway and induce apoptosis. (D) ROS can cause DNA damage in the nucleus, and can induce the formation of NETs in subsequent DNA repair. Created with BioRender.com

Automatic matches of the figure's words to Homo sapiens gene names (unchecked): MPO, EIF2A, ATF4
